Organism: Cupriavidus metallidurans (strain ATCC 43123 / DSM 2839 / NBRC 102507 / CH34) (Ralstonia metallidurans)

Sub-pathway: (S)-tetrahydrodipicolinate from L-aspartate
Step 4 of 4: 4-hydroxy-tetrahydrodipicolinate reductase, gene dapB (Rmet_2974), UniProt Q1LJ29, EC 1.17.1.8
  (S)-2,3,4,5-tetrahydrodipicolinate + NAD(+) + H2O = (2S,4S)-4-hydroxy-2,3,4,5-tetrahydrodipicolinate + NADH + H(+) [RHEA:35323]
  (S)-2,3,4,5-tetrahydrodipicolinate + NADP(+) + H2O = (2S,4S)-4-hydroxy-2,3,4,5-tetrahydrodipicolinate + NADPH + H(+) [RHEA:35331]
  Location: Cytoplasm
  Evidence for the pathway: by sequence model

Sub-pathway: LL-2,6-diaminopimelate from (S)-tetrahydrodipicolinate (succinylase route)
Step 1 of 3: 2,3,4,5-tetrahydropyridine-2,6-dicarboxylate N-succinyltransferase, gene dapD (Rmet_1423), UniProt Q1LNH0, EC 2.3.1.117
  (S)-2,3,4,5-tetrahydrodipicolinate + succinyl-CoA + H2O = (S)-2-succinylamino-6-oxoheptanedioate + CoA [RHEA:17325]
  Location: Cytoplasm
  Evidence for the pathway: by sequence model
Step 3 of 3: Succinyl-diaminopimelate desuccinylase, gene dapE (Rmet_1420), UniProt Q1LNH3, EC 3.5.1.18
  N-succinyl-(2S,6S)-2,6-diaminopimelate + H2O = (2S,6S)-2,6-diaminopimelate + succinate [RHEA:22608]
  Cofactors: Zn(2+), Co(2+)
  Function: Catalyzes the hydrolysis of N-succinyl-L,L-diaminopimelic acid (SDAP), forming succinate and LL-2,6-diaminopimelate (DAP), an intermediate involved in the bacterial biosynthesis of lysine and meso-diaminopimelic acid, an essential component of bacterial cell walls.
  Evidence for the pathway: by sequence model

Sub-pathway: DL-2,6-diaminopimelate from LL-2,6-diaminopimelate
Step 1 of 1: Diaminopimelate epimerase, gene dapF (Rmet_0153), UniProt Q1LS37, EC 5.1.1.7
  (2S,6S)-2,6-diaminopimelate = meso-2,6-diaminopimelate [RHEA:15393]
  Location: Cytoplasm
  Function: Catalyzes the stereoinversion of LL-2,6-diaminopimelate (L,L-DAP) to meso-diaminopimelate (meso-DAP), a precursor of L-lysine and an essential component of the bacterial peptidoglycan.
  Evidence for the pathway: by sequence model

Pathway: L-lysine biosynthesis via DAP pathway (amino-acid biosynthesis) in Cupriavidus metallidurans (strain ATCC 43123 / DSM 2839 / NBRC 102507 / CH34) (Ralstonia metallidurans).
